Reaction: coumarin 120 + t-Butyloxycarbonyl-Val-Pro-Arg = t-Butyloxycarbonyl-Val-Pro-Arg-7-Amino-4-methylcoumarin + H2O
Not balanced or not checked.
Compounds:
- coumarin 120 (MNXM16857; chebi:51771), C10H9NO2, charge 0, SMILES CC1=CC(=O)OC2=CC(N)=CC=C12
- t-Butyloxycarbonyl-Val-Pro-Arg (MNXM169205; sabiorkM:29788)
- t-Butyloxycarbonyl-Val-Pro-Arg-7-Amino-4-methylcoumarin (MNXM169206; sabiorkM:29789)
- H2O (WATER; mnx:WATER), H2O, charge 0, SMILES [H]O[H]

The same reaction in each source database:
- SABIO-RK: H2O + t-Butyloxycarbonyl-Val-Pro-Arg-7-Amino-4-methylcoumarin = NH2Mec + t-Butyloxycarbonyl-Val-Pro-Arg

Names: thrombin
EC numbers: 3.4.21.5 (thrombin)
Source identifiers: SABIO-RK 14035
MetaNetX MNXR132563
